Relations of Homo sapiens PCBP1 in PhosphoSitePlus, through Pathway Commons

PCBP1 has its phosphorylation controlled by PAK1 [PMID 17389360].